MNXR150463: butyryl-[acyl-carrier protein]:S-adenosyl-L-methionine butyryltranserase (lactone-forming, methylthioadenosine-releasing)

Reaction: S-methyl-5'-thioadenosine + (+)-a(S)-butyr-amido-r-butyrolactone + ACP = S-adenosyl-L-methionine + Butyryl-ACP
Not balanced or not checked.
Compounds:
- S-methyl-5'-thioadenosine (MNXM1101977; chebi:17509), C11H15N5O3S, charge 0, SMILES CSC[C@H]1O[C@@H](N2C=NC3=C2N=CN=C3N)[C@H](O)[C@@H]1O
- (+)-a(S)-butyr-amido-r-butyrolactone (MNXM587503; chebi:177513), C8H13NO3, charge 0, SMILES CCCC(=O)N[C@H]1CCOC1=O
- ACP (MNXM740696; seedM:cpd11493)
- S-adenosyl-L-methionine (MNXM1363767; chebi:59789), C15H23N6O5S, charge 1, SMILES C[S+](CC[C@H]([NH3+])C(=O)[O-])C[C@H]1O[C@@H](N2C=NC3=C2N=CN=C3N)[C@H](O)[C@@H]1O
- Butyryl-ACP (MNXM728734; seedM:cpd11464)
EC numbers: 2.3.1.184 (acyl-homoserine-lactone synthase)

The same reaction in each source database:
- ModelSEED rxn13860 (butyryl-[acyl-carrier protein]:S-adenosyl-L-methionine butyryltranserase (lactone-forming, methylthioadenosine-releasing); Acyl-homoserine-lactone synthase; R08939; butyryl-[acyl-carrier protein]:S-adenosyl-L-methioninebutyryltranserase (lactone-forming, methylthioadenosine-releasing)): S-Adenosyl-L-methionine + Butyryl-ACP = H+ + 5-Methylthioadenosine + N-Butyryl-L-homoserine lactone + ACP
- ModelSEED rxn14232 (butyryl-[acyl-carrier protein]:S-adenosyl-L-methioninebutyryltranserase (lactone-forming, methylthioadenosine-releasing); Acyl-homoserine-lactone synthase; butyryl-[acyl-carrier protein]:S-adenosyl-L-methionine butyryltranserase (lactone-forming, methylthioadenosine-releasing)): S-Adenosyl-L-methionine + Butyryl-ACP = H+ + 5-Methylthioadenosine + N-Butyryl-L-homoserine lactone + ACP
